Category: Adenosine deaminases acting on RNA
Organism: Homo sapiens
Source: HGNC, mainclass

Members (8):
- ADAD1, ADAD2, ADAR, ADARB1, ADARB2, ADAT1, ADAT2, ADAT3